Participants:
- (Z)-3-hydroxypropyl glucosinolate [(Z)-3-hydroxypropyl glucosinolate(1−)]: CHEBI:183090; formula C10H18NO10S2, charge -1; SMILES O=S(=O)([O-])O/N=C(/CCCO)S[C@@H]1O[C@H](CO)[C@@H](O)[C@H](O)[C@H]1O
- H2O [water]: CHEBI:15377; formula H2O, charge 0; SMILES O
- (Z)-3-hydroxypropyl-N-(sulfonatooxy)methanimidothioate: CHEBI:183091; formula C4H7NO5S2, charge -2; SMILES O=S(=O)([O-])O/N=C(\[S-])CCCO
- D-glucose [D-glucopyranose]: CHEBI:4167; formula C6H12O6, charge 0; SMILES OC[C@H]1OC(O)[C@H](O)[C@@H](O)[C@@H]1O
- H(+) [hydron]: CHEBI:15378; formula H, charge 1; SMILES [H+]
Reaction SMILES (left to right): O=S(=O)([O-])O/N=C(/CCCO)S[C@@H]1O[C@H](CO)[C@@H](O)[C@H](O)[C@H]1O.[H]O[H]>>O=S(=O)([O-])O/N=C(\[S-])CCCO.OC[C@H]1OC(O)[C@H](O)[C@@H](O)[C@@H]1O.[H+]
Status: approved, chemically balanced.

Literature: PMID:11752388

These participants make up RHEA:69232: (Z)-3-hydroxypropyl glucosinolate + H2O = (Z)-3-hydroxypropyl-N-(sulfonatooxy)methanimidothioate + D-glucose + H(+)
Specific form of: a (Z)-glucosinolate + H2O = a (Z)-N-(sulfonatooxy)alkanimidothioate + D-glucose + H(+) (RHEA:69220)
